toporsb (ZFIN:ZDB-GENE-110728-3)
GO-CAM causal activity model. Organism: Danio rerio.

Annotated activities:
- toporsb has protein binding; input apobec2b [PMID 25190811]
- toporsb has protein binding; input apobec2a [PMID 25190811]